MNXR182372: RXN66-16.c.metaexp.NADP_NADPH

Reaction: H(+) (MNXM1) + 4alpha-hydroxymethyl-4beta-methyl-5alpha-cholest-8-en-3beta-ol (MNXM726095) + O2 (MNXM735438) + NADPH (MNXM738702) = NADP(+) (MNXM5) + 4alpha-hydroxyformyl-4beta-methyl-5alpha-cholest-8-en-3beta-ol (MNXM726079) + 2 H2O (WATER)
Mass and charge balanced.
EC numbers: 1.14.13.72 (Transferred entry: 1.14.18.9)

The same reaction in each source database:
- ModelSEED rxn37467 (RXN66-16.c.metaexp.NADP_NADPH): NADPH + O2 + H+ + 4alpha-hydroxymethyl-4beta-methyl-5alpha-cholesta-8-en-3beta-ol = 2 H2O + NADP + 4alpha-formyl-4beta-methyl-5alpha-cholesta-8-en-3beta-ol
- ModelSEED rxn37469 (RXN66-16.e.metaexp.NADP_NADPH): NADPH + O2 + H+ + 4alpha-hydroxymethyl-4beta-methyl-5alpha-cholesta-8-en-3beta-ol = 2 H2O + NADP + 4alpha-formyl-4beta-methyl-5alpha-cholesta-8-en-3beta-ol
- ModelSEED rxn37471 (RXN66-16.r.metaexp.NADP_NADPH): NADPH + O2 + H+ + 4alpha-hydroxymethyl-4beta-methyl-5alpha-cholesta-8-en-3beta-ol = 2 H2O + NADP + 4alpha-formyl-4beta-methyl-5alpha-cholesta-8-en-3beta-ol
